SynGO synapse annotation of Drd1
GO-CAM causal activity model. Organism: Mus musculus.
Rationale: Fig.1: "Amphetamine and endocannabinoids produce frequency-dependent filtering at corticoaccumbal terminals" Fig.2: "D1R-mediated inhibition of corticoaccumbal release requires adenosine" - "Since presynaptic filtering by amphetamine was generated at 20 Hz, we used this stimulation frequency to determine how corticoaccumbal inhibition was produced through D1Rs. Similar to amphetamine, the D1R agonist SKF38393 increased FM1-43 destaining (t1/2 = 270 s for a SKF38393, n = 193 puncta vs. t1/2 = 207 s for vehicle, n = 330; P < 0.001, Mann-Whitney U test) (Fig. 2A and B), by inhibiting terminals with the lowest probability of release (Supplementary Fig. S5)." Fig.6: "D1 and A1 adenosine receptors modulate presynaptic activity in fluorescent cells from Drd1-EGFP mice" - "To further localize D1 and A1 receptors on cortical afferents of fluorescent MSNs in Drd1-EGFP mice, miniature (m) EPSCs were observed in the presence of the Na+ channel antagonist TTX, which blocked spontaneous cortically derived action potentials and isolated activity at the presynaptic terminal. The D1R agonist SKF38393 increased the frequency of mEPSC by 35 ± 16% (4.77 ± 0.91 Hz in vehicle vs. 6.51 ± 1.34 Hz in SKF38393; n = 9; P = 0.04, Student's paired t test), by selectively increasing high-frequency, low-amplitude inward currents (Fig. 6A and B). There was no difference in the distribution of mEPSC amplitudes (Fig. 6B), indicating that the increase in mEPSCs frequency was likely to be attributable to the potentiating effect of SKF38393 on presynaptic release (Van der Kloot, 1991).". Experimental description: "Male mice aged 4-9 weeks were housed with a 12 h light-dark cycle with ad libitum access to food and..."
Gene products: Drd1

Annotated activities:
1. activity of Drd1 [PMID 22586226]
   part of: presynaptic modulation of chemical synaptic transmission (occurs in striatum) [PMID 22586226]